Metabolism of NAD in Plants.The steps involved in the de novo pathway are indicated by blue arrows, the four-step salvage pathway (start from ) is indicated by a black arrow, and two-step salvage pathway is indicated by green arrows
Nicotinate O-Glucosylation Is an Evolutionarily Metabolic Trait Important for Seed Germination under Stress Conditions in Arabidopsis thaliana. Wei Li, et al. Plant Cell. 2015 Jul;27(7):1907-1924. PMC4531354, F1

Metabolism of NAD in Plants.The steps involved in the de novo pathway are indicated by blue arrows, the four-step salvage pathway (start from ) is indicated by a black arrow, and two-step salvage pathway is indicated by green arrows. AO, aspartate oxidase; NaAD, nicotinate adenine dinucleotide; NAD, nicotinamide adenine dinucleotide; NaMN, nicotinate mononucleotide; NaMNAT, NaMN adenylyltransferase; NaPRT, nicotinate phosphoribosyltransferase; NIC, nicotinamidase; PARP, poly(ADP-ribose) polymerase; QPT, quinolinate phosphoribosyltransferase; QS, quinolinate synthase; SIRT, sirtuins (NAD dependent protein deacetylases).
